erythrose 4-phosphate
Mus musculus, Comparative Toxicogenomics Database, MeSH C026959

Interactions in context:
- IDH2 protein mutant form results in increased abundance of erythrose 4-phosphate (PMID 27469509)
- Triazines inhibits the reaction [IDH2 protein mutant form results in increased abundance of erythrose 4-phosphate] (PMID 27469509)

Effects on cell and tissue processes:
- [Doxorubicin affects monosaccharide metabolic process] which results in decreased abundance of erythrose 4-phosphate, in Heart (PMID 36100043)
